Drug: Sulfacetamide sodium (USP)
KEGG drug D00871
Also called: Bleph (TN); Cetamide (TN); Klaron (TN)

[Properties]
* Formula: C8H9N2O3S. Na. H2O
* Exact mass: 254.0337
* Mol weight: 254.24

[Efficacy]
* Antibacterial, Folic acid biosynthesis inhibitor

[Diseases]
* Acne vulgaris
* Trachoma

[Targets]
* dihydropteroate synthase

[Pathways of the targets]
* Folate biosynthesis (ko00790)

[Class]
* Antibacterial
* DG01787  Sulfonamide antibacterial
* DG01784  Short-acting sulfonamide

[Products]
* SODIUM SULFACETAMIDE (Oceanside Pharmaceuticals), SULFACETAMIDE SODIUM (A-S Medication Solutions), SULFACETAMIDE SODIUM (Asclemed USA), SULFACETAMIDE SODIUM (Asclemed USA), SULFACETAMIDE SODIUM (Bausch & Lomb Incorporated), SULFACETAMIDE SODIUM (NuCare Pharmaceuticals), SULFACETAMIDE SODIUM (Padagis Israel Pharmaceuticals), SULFACETAMIDE SODIUM (Padagis US LLC), SULFACETAMIDE SODIUM (Preferred Pharmaceuticals), SULFACETAMIDE SODIUM (Proficient Rx LP), SULFACETAMIDE SODIUM (RedPharm Drug), SULFACETAMIDE SODIUM (Redpharm Drug)

[Classification]
* Anatomical Therapeutic Chemical (ATC) classification > D DERMATOLOGICALS > D10 ANTI-ACNE PREPARATIONS > D10A ANTI-ACNE PREPARATIONS FOR TOPICAL USE > D10AF Antiinfectives for treatment of acne > D10AF06 Sulfacetamide
* Anatomical Therapeutic Chemical (ATC) classification > S SENSORY ORGANS > S01 OPHTHALMOLOGICALS > S01A ANTIINFECTIVES > S01AB Sulfonamides > S01AB04 Sulfacetamide
* USP drug classification > Antibacterials > Sulfonamides > Sulfacetamide
* USP drug classification > Ophthalmic Agents > Ophthalmic Anti-Infectives > Antibacterials, Ophthalmic > Sulfacetamide
* Drug groups > Antibacterial > DG01787  Sulfonamide antibacterial > DG01784  Short-acting sulfonamide > DG01124  Sulfacetamide
* Antimicrobials > Antibacterials > Folic acid biosynthesis inhibitor > Short-acting sulfonamide

[Comment]
* Sulfonamide
* ATC code: D10AF06 S01AB04
* Chemical structure group: DG01124
* Product (DG01124): D00871<US>
* Product (mixture): D11699<US>

[Cross-references]
* CAS: 6209-17-2
* PubChem: 7847936
* ChEBI: 63858
* LigandBox: D00871
* J-GLOBAL: J2.207.566G
